Organism: Homo sapiens

Receptors in cell-cell communication lists:
1. PILRA (Paired immunoglobulin-like type 2 receptor alpha): listed by Cellinker (via LIANA)

Ligand: FCAMR
Protein name: High affinity immunoglobulin alpha and immunoglobulin mu Fc receptor